Organism: Mus musculus
Source: CellChatDB v2

Ligand -> receptor pairs (+ joins subunits):
1. Sema6d -> Plxna1+Kdr (cell-cell contact; PMID 22325954)
2. Sema6d -> Plxna1+Trem2+Tyrobp (cell-cell contact; PMID 22325954)
3. Sema6d -> Plxna1 (cell-cell contact; PMID 27533782)
4. Sema6a -> Plxna2 (cell-cell contact; PMID 27533782)
5. Sema6b -> Plxna2 (cell-cell contact; PMID 27533782)
6. Sema6a -> Plxna4 (cell-cell contact; PMID 27533782)
7. Sema6b -> Plxna4 (cell-cell contact; PMID 27533782)

Ligand-side genes: Sema6a (Semaphorin-6A); Sema6b (Semaphorin-6B); Sema6d (Semaphorin-6D)
Receptor genes: Kdr (Vascular endothelial growth factor receptor 2); Plxna1 (Plexin-A1); Plxna2 (Plexin-A2); Plxna4 (Plexin-A4); Trem2 (Triggering receptor expressed on myeloid cells 2); Tyrobp (TYRO protein tyrosine kinase-binding protein)

Signalling family: SEMA6 signalling